Reaction: 3-phosphonato-D-glycerate(3-) (CHEBI:58272) + NAD(1-) (CHEBI:57540) => 3-phosphonatooxypyruvate(3-) (CHEBI:18110) + hydron (CHEBI:15378) + NADH(2-) (CHEBI:57945)

Catalytic residues:
- His292 (His292 in PDB 1psd chain A, CATH 3.40.50.720): proton acceptor, proton donor
- Glu269 (Glu269 in PDB 1psd chain A, CATH 3.40.50.720): electrostatic stabiliser

Mechanism proposal 1 (rating 3 of 3): 3-phosphoglycerate utilises a charge-relay system involving His 292 and Glu 269. His 292 deprotonates the C2 hydroxyl group of 3-phosphoglycerate as a hydride ion is transferred from C2 to NAD+. Glu 269 functions to modify the pKa of His 292, allowing it to carry out its catalytic role.
Step 1. His292 depronates the hydroxyl group of 3-phosphoglycerate. This is facilitated by Glu269. A hydride from the hydroxyl carbon of 3-phosphoglycerate is transferred to NAD+ in an aromatic bimolecular nucleophilic addition reaction.
Step 2. In an inferred step His292 is deprotonated to regenerate the native state of the enzyme.
Chemical components: inferred reaction step, overall product formed, native state of enzyme regenerated, hydride transfer, aromatic bimolecular nucleophilic addition, overall reactant used, proton transfer
References: (PMID:14154); (PMID:6848515); (PMID:7719856)

The enzyme is phosphoglycerate dehydrogenase (EC 1.1.1.95), M-CSA entry 785. Reference protein: serA (P0A9T0) of Escherichia coli (strain K12).
3-phosphoglycerate dehydrogenase catalyses the oxidation of D-3-phosphoglycerate to 3-phosphohydroxypyruvate with concurrent reduction of NAD+ to NADH. This reaction is the first committed step in serine biosynthesis. In the following steps transamination of 3-phosphohydroxypyruvate with glutamate yields phosphoserine and the action of a phosphatase completes the biosynthesis. In prokaryotes and plants 3-phosphoglycerate dehydrogenase is inhibited by serine in an allosteric fashion.
